MNXR144988: GF4GL 1

Reaction: GDP + Coenzyme ferredoxin 420-2 (oxidized) + phosphate = GTP + Coenzyme ferredoxin 420-1 + L-glutamate
Not balanced or not checked.
Compounds:
- GDP (MNXM1103285; chebi:58189), C10H12N5O11P2, charge -3, SMILES NC1=NC2=C(N=CN2[C@@H]2O[C@H](COP(=O)([O-])OP(=O)([O-])[O-])[C@@H](O)[C@H]2O)C(=O)N1
- Coenzyme ferredoxin 420-2 (oxidized) (MNXM735034; biggM:f420_2)
- phosphate (MNXM9; chebi:43474), HO4P, charge -2, SMILES [H]OP(=O)([O-])[O-]
- GTP (MNXM1103553; chebi:37565), C10H12N5O14P3, charge -4, SMILES NC1=NC2=C(N=CN2[C@@H]2O[C@H](COP(=O)([O-])OP(=O)([O-])OP(=O)([O-])[O-])[C@@H](O)[C@H]2O)C(=O)N1
- Coenzyme ferredoxin 420-1 (MNXM732474; biggM:f420_1)
- L-glutamate (MNXM741173; chebi:29985), C5H8NO4, charge -1, SMILES [NH3+][C@@H](CCC(=O)[O-])C(=O)[O-]
EC numbers: 6.3.2.34 (coenzyme F420-1:gamma-L-glutamate ligase)

The same reaction in each source database:
- BiGG GF4GL_1 (GF4GL 1): GDP C10H12N5O11P2 + H+ + Phosphate + Coenzyme ferredoxin 420-2 (oxidized) = L-Glutamate + GTP C10H12N5O14P3 + Coenzyme ferredoxin 420-1
